MNXR193055: 12alpha-hydroxysteroid dehydrogenase

Reaction: 12-dehydrodeoxycholate + H(+) + NADPH = NADP(+) + deoxycholate
Mass and charge balanced.
Compounds:
- 12-dehydrodeoxycholate (MNXM14652; chebi:233653), C24H37O4, charge -1, SMILES C[C@H](CCC(=O)[O-])[C@H]1CC[C@H]2[C@@H]3CC[C@@H]4C[C@H](O)CC[C@]4(C)[C@H]3CC(=O)[C@]12C
- H(+) (MNXM1; mnx:PROTON), H, charge 1, SMILES [H+]
- NADPH (MNXM738702; chebi:57783), C21H26N7O17P3, charge -4, SMILES NC(=O)C1=CN([C@@H]2O[C@H](COP(=O)([O-])OP(=O)([O-])OC[C@H]3O[C@@H](N4C=NC5=C4N=CN=C5N)[C@H](OP(=O)([O-])[O-])[C@@H]3O)[C@@H](O)[C@H]2O)C=CC1
- NADP(+) (MNXM5; chebi:58349), C21H25N7O17P3, charge -3, SMILES NC(=O)C1=CC=C[N+]([C@@H]2O[C@H](COP(=O)([O-])OP(=O)([O-])OC[C@H]3O[C@@H](N4C=NC5=C4N=CN=C5N)[C@H](OP(=O)([O-])[O-])[C@@H]3O)[C@@H](O)[C@H]2O)=C1
- deoxycholate (MNXM738432; chebi:23614), C24H39O4, charge -1, SMILES C[C@H](CCC(=O)[O-])[C@H]1CC[C@H]2[C@@H]3CC[C@@H]4C[C@H](O)CC[C@]4(C)[C@H]3C[C@H](O)[C@]12C
EC numbers: 1.1.1.176 (12alpha-hydroxysteroid dehydrogenase)

The same reaction in each source database:
- MetaCyc RXN-21346: deoxycholate + NADP+ <=> 12-dehydrodeoxycholate + NADPH + H+
- Rhea 84223: deoxycholate + NADP(+) = 12-dehydrodeoxycholate + NADPH + H(+)
